Lipid metabolism, molecular transport, small molecule biochemistry
Transcriptome responses to heat stress in hypothalamus of a meat-type chicken. Hongyan Sun, et al. J Anim Sci Biotechnol. 2015;6(1):6. PMC4359534, Figure 9

Lipid metabolism, molecular transport, small molecule biochemistry. Pathway analysis of gene functions in broiler hypothalamus transcriptome in response to acute heat stress. Red color shows up-regulation and green color shows down-regulation (IPA). The intensity of green and red molecule colors indicates the degree of down or upregulation, respectively. White molecules are not differential expression, but are included to illustrate association with significantly up-regulated and down-regulated genes.

Automatic matches of the figure's words to Homo sapiens gene names (unchecked): CRHR1, CRHR2, CUBN, MTPN, GATA6, FOSB, CALCA, AMN, MYL1, HTR2B
